Liver Sinusoidal Endothelial Cell
Rostock disease maps (immune cells, liver, lysosome). Organism: Homo sapiens.

Interactions:
1. hdl (apolipoproteins (APOA1:APOE) {family}:fats (TAG:cholesterol esters:cholesterol) {family}) => hdl (fats (TAG:cholesterol esters:cholesterol) {family}:apolipoproteins (APOA1:APOE) {family}) [LSEC] (transport; catalysed by SCARB1 [LSEC])
2. CX3CR1 [CD16+ Mo] + CX3CL1 => CX3CR1:CX3CL1 [CD16+ Mo] (association; PMID 32982772)
3. CX3CR1:CX3CL1 [CD16+ Mo] => adhesion and transmigration of CD16+ Mo (catalysed by AOC3 [LSEC]; PMID 32982772)
4. integrin α4β7 (ITGA4:ITGB7) [gut-homing lymphocytes] + MADCAM1 [LSEC] => integrin α4β7 (ITGA4:ITGB7):MADCAM1 [gut-homing lymphocytes] (association; catalysed by recruitment of gut-homing lymphocytes; PMID 32982772)
5. high blood flow rate may activate shear stress (PMID 32982772)
6. KFL2 gene [LSEC nucleus] => KFL2 mRNA [LSEC nucleus] (transcription; catalysed by shear stress; PMID 32982772)
7. shear stress activates Notch Receptors (NOTCH1:NOTCH2:NOTCH3:NOTCH4) {family} [LSEC]
8. KFL2 mRNA [LSEC nucleus] => KLF2 [LSEC] (translation; PMID 32982772)
9. KLF2 [LSEC] activates NOS3 [LSEC] (PMID 32982772)
10. KLF2 [LSEC] inhibits EDN1 [LSEC] (PMID 32982772)
11. NO [LSEC] => NO (transport; catalysed by NOS3 [LSEC]; inhibited by endothelial dysfunction; PMID 32982772)
12. NO inhibits vasoconstriction (PMID 32982772)
13. NO inhibits stellate cell activation [hepatic stellate cell]
14. vasoconstriction activates shear stress (PMID 32982772)
15. EDN1 [LSEC] => EDN1 (transport)
16. EDN1 activates vasoconstriction (PMID 32982772)
17. HEY1, HES1 (HEY1:HES1) {family} [LSEC] => HEY1, HES1 (HEY1:HES1) {family} [LSEC nucleus] (transport; catalysed by Notch Receptors (NOTCH1:NOTCH2:NOTCH3:NOTCH4) {family} [LSEC]; PMID 32982772)
18. CXCL1 gene [LSEC nucleus] => CXCL1 mRNA [LSEC nucleus] (transcription; catalysed by HEY1, HES1 (HEY1:HES1) {family} [LSEC nucleus])
19. CXCL1 mRNA [LSEC nucleus] => CXCL1 [LSEC] (translation)
20. CXCL1 [LSEC] => CXCL1 (transport; PMID 32982772)
21. narrow diameter of sinusoids may activate shear stress (PMID 32982772)
22. TNF activates VCAM1 [LSEC] (PMID 32982772)
23. TNF activates ICAM1 [LSEC] (PMID 32982772)
24. VCAM1 [LSEC] => Teff recruitment (catalysed by CD151 [LSEC]; PMID 32982772)
25. CD4+ recruitment and adhesion => lateral intercellular crawling of CD4+ between LSEC (catalysed by ICAM1 [LSEC], IFNG, STAB1 [LSEC]; PMID 32982772)
26. ICAM1 [LSEC] activates leukocyte adhesion (PMID 32982772)
27. Treg recruitment => Treg transmigration (catalysed by ICAM1 [LSEC], AOC3 [LSEC], STAB1 [LSEC]; PMID 32982772)
28. ICAM1 [LSEC] activates Teff recruitment (PMID 32982772)
29. Treg transmigration inhibits Teff responses (PMID 32982772)
30. ldl (fats (TAG:cholesterol) {family}:APOB) => ldl (APOB:fats (TAG:cholesterol) {family}) [LSEC] (transport; catalysed by SCARF1 [LSEC], STAB1 [LSEC])
31. IL1 (IL1A:IL1B) activates VCAM1 [LSEC] (PMID 32982772)
32. IL1 (IL1A:IL1B) activates ICAM1 [LSEC] (PMID 32982772)
33. IFNG activates ICAM1 [LSEC] (PMID 32982772)
34. SCARF1 [LSEC] activates CD4+ recruitment and adhesion (PMID 32982772)
35. SCARF1 [LSEC] activates clearance of apoptotic bodies (PMID 32982772)
36. CXCL16 [LSEC] => CXCL16 (transport; PMID 32982772)
37. CXCL16 activates retention of CXCR6+ NK and NKT cells (PMID 32982772)
38. CXCL16 activates recruitment of CXCR6+ Teff cells (PMID 32982772)
39. CX3CL1 [LSEC] => CX3CL1 (transport; PMID 32982772)
40. liver injury activates endothelial dysfunction (PMID 32982772)
41. HGF [LSEC] => HGF (transport; catalysed by liver injury; PMID 32982772, 23635783)
42. liver injury activates CXCR7 [LSEC] (PMID 33745018)
43. endothelial dysfunction activates EDN1 [LSEC] (PMID 32982772)
44. CXCR7 [LSEC] activates WNT2 [LSEC]
45. CXCR7 [LSEC] activates HGF [LSEC] (PMID 33745018)
46. WNT2 [LSEC] => WNT2 (transport; inhibited by LSEC capillarisation; PMID 32982772)
47. WNT2 activates regulation of functional maintenance and regeneration of hepatocytes (PMID 32982772)
48. HGF [LSEC] activates STAB1 [LSEC] (PMID 32982772)
49. STAB1 [LSEC] activates Treg recruitment (PMID 32982772)
50. IL12 (IL12A:IL12B) {family} [LSEC] => IL12 (IL12A:IL12B) {family} (transport; catalysed by TLR (TLR1:TLR2) {family} [LSEC]; PMID 32982772)
51. IL12 (IL12A:IL12B) {family} activates activation of virus-specific CD8+ T cells (PMID 32982772)
52. liver fibrosis activates DLL4
53. DLL4 activates LSEC capillarisation (PMID 32982772)
54. LSEC capillarisation activates vasoconstriction (PMID 32982772)
55. LSEC capillarisation inhibits GATA4 [LSEC]
56. LSEC capillarisation activates LSEC response [LSEC] (PMID 32982772)
57. GATA4 [LSEC] inhibits LSEC capillarisation
58. GATA4 [LSEC] inhibits MYC [LSEC]
59. VEGF gene [LSEC nucleus] => VEGF mRNA [LSEC nucleus] (transcription; catalysed by HIF (ARNT:HIF1A) [LSEC nucleus], MYC [LSEC]; PMID 32982772)
60. PDGF gene [LSEC nucleus] => PDGF mRNA [LSEC nucleus] (transcription; catalysed by MYC [LSEC])
61. VEGF mRNA [LSEC nucleus] => VEGF (VEGFA:VEGFB) {family} [LSEC] (translation; PMID 32982772)
62. VEGF (VEGFA:VEGFB) {family} [LSEC] => VEGF (VEGFA:VEGFB) {family} (transport; PMID 32982772)
63. VEGF (VEGFA:VEGFB) {family} [LSEC] activates FABP4 [LSEC] (PMID 32982772)
64. VEGF (VEGFA:VEGFB) {family} inhibits LSEC capillarisation (PMID 33935770)
65. FABP4 [LSEC] => FABP4 (transport; PMID 32982772)
66. CXCL10 [LSEC] => CXCL10 (transport; catalysed by FABP4 [LSEC]; PMID 37487374)
67. FABP4 => FABP4 [hepatocyte] (transport; PMID 32982772)
68. FABP4 [hepatocyte] activates hepatocyte proliferation [hepatocyte] (PMID 32982772)
69. CXCL10 activates macrophage M1 recruitment (PMID 37487374)
70. PDGF mRNA [LSEC nucleus] => PDGF [LSEC] (translation)
71. LSEC response [LSEC] activates PECAM1 [LSEC] (PMID 32982772)
72. LSEC response [LSEC] activates CD151 [LSEC] (PMID 32982772)
73. LSEC response [LSEC] activates VCAM1 [LSEC] (PMID 32982772)
74. LSEC response [LSEC] activates AOC3 [LSEC] (PMID 32982772)
75. LSEC response [LSEC] activates ICAM1 [LSEC] (PMID 32982772)
76. LSEC response [LSEC] activates FN1 [LSEC] (PMID 32982772)
77. LSEC response [LSEC] activates TGFB [LSEC] (PMID 32982772)
78. LSEC response [LSEC] activates COL1A1 [LSEC] (PMID 32982772)
79. LSEC response [LSEC] activates COL1A2 [LSEC] (PMID 32982772)
80. LSEC response [LSEC] inhibits NOS3 [LSEC]
81. AOC3 [LSEC] activates Teff recruitment (PMID 32982772)
82. FN1 [LSEC] => FN1 (transport; PMID 32982772)
83. TGFB [LSEC] => TGFB (transport)
84. COL1A1 [LSEC] => (degraded)
85. COL1A1 [LSEC] => COL1A1 (transport)
86. COL1A1 => COL1A1 [LSEC] (transport; catalysed by MRCs (MRC1:MRC2) {family} [LSEC]; PMID 17518370)
87. COL1A1 activates LSEC capillarisation (PMID 32982772)
88. COL1A2 [LSEC] => COL1A2 (transport)
89. CXCL12 [LSEC] => CXCL12 (transport; catalysed by liver injury [LSEC]; PMID 32982772, 26939868)
90. CXCR4 [LSEC] + CXCL12 => CXCR4:CLC12 (CXCL12:CXCR4) [LSEC] (association; PMID 32982772)
91. CXCL12 activates recruitment of CXCR7+ BM SPCs (PMID 32982772)
92. CXCR4:CLC12 (CXCL12:CXCR4) [LSEC] activates keep LSEC and HSC in close contact (PMID 32982772)
93. CXCR4:CLC12 (CXCL12:CXCR4) [LSEC] activates vascular tube maturation and integrity (PMID 32982772)
94. recruitment of CXCR7+ BM SPCs activates HGF production (PMID 32982772)
95. HGF production activates HGF (PMID 32982772)
96. CXCLs (CXCL1:CXCL2) {family} [LSEC] => CXCLs (CXCL2:CXCL1) {family} (transport; PMID 32982772)
97. IL10 [LSEC] => IL10 (transport; PMID 32982772)
98. lipid accumulation [LSEC] activates FABP4 [LSEC] (PMID 37487374)
99. chronic inflammation activates response to hypoxia [LSEC] (PMID 32982772)
100. response to hypoxia [LSEC] activates FABP4 [LSEC] (PMID 32982772)
101. response to hypoxia [LSEC] activates EDN1 [LSEC] (PMID 32982772)
102. response to hypoxia [LSEC] activates HIF1A [LSEC] (PMID 32982772)
103. HIF1A [LSEC] => HIF1A [LSEC nucleus] (transport; PMID 32982772)
104. HIF1A [LSEC nucleus] + ARNT [LSEC nucleus] => HIF (ARNT:HIF1A) [LSEC nucleus] (association; PMID 32982772)
105. nfkb (RELA:NFKB1) [LSEC] => nfkb (RELA:NFKB1) [LSEC nucleus] (transport; catalysed by DAMPs [LSEC], TLR4:CD14 [LSEC], RIPK2, NOD1, NOD2 (NOD2:NOD1:RIPK2) {family} [LSEC])
106. nfkb (RELA:NFKB1) [LSEC nucleus] activates cytokines (IL1B:IL2:TNF:IL6:IFNG:CCL2) {family} [LSEC] (PMID 32982772)
107. cytokines (IL1B:IL2:TNF:IL6:IFNG:CCL2) {family} [LSEC] activates LSEC response [LSEC] (PMID 32982772)
108. cytokines (IL1B:IL2:TNF:IL6:IFNG:CCL2) {family} [LSEC] => cytokines (IL2:TNF:IL6:IL1B:IFNG:CCL2) {family} (transport; PMID 32982772)
109. hyperglycaemia activates FABP4 [LSEC] (PMID 32982772)
110. DAMPs => DAMPs [LSEC] (transport)
111. PAMPs => PAMPs [LSEC] (transport; PMID 32982772)
112. PAMPs [LSEC] activates RIPK2, NOD1, NOD2 (NOD2:NOD1:RIPK2) {family} [LSEC] (PMID 32982772)
113. LPS activates TLR4:CD14 [LSEC] (PMID 32982772)
114. BMS309403 inhibits FABP4 (PMID 32982772)
115. PDGFB + PDGFRB [hepatic stellate cell] => PDGFRβ:PDGF (PDGFRB:PDGFB) [hepatic stellate cell] (association; PMID 32982772)
116. PDGFRβ:PDGF (PDGFRB:PDGFB) [hepatic stellate cell] activates keep LSEC and HSC in close contact (PMID 32982772)
117. PDGFRβ:PDGF (PDGFRB:PDGFB) [hepatic stellate cell] activates vascular tube maturation and integrity (PMID 32982772)
118. CXCL12 [hepatic stellate cell] => CXCL12 (transport; PMID 32982772)
119. GDF2 [hepatic stellate cell] => GDF2 (transport; PMID 32982772)
120. GDF2 activates ACVRL1 [LSEC] (PMID 32982772)
121. ACVRL1 [LSEC] activates GATA4 [LSEC]

Genes: TLR4, CD14, HEY1, HES1, CXCL12, NOD2, NOD1, RIPK2, PDGFRB, CXCR4, IL1B, IL2, TNF, IL6, RELA, NFKB1, PDGFB, CXCL1, CXCL2, TLR1, TLR2, IL12A, CX3CR1, CX3CL1, IFNG, ARNT, HIF1A, CCL2, ITGA4, ITGB7, MADCAM1, MRC1, MRC2, IL12B, IL1A, APOB, APOA1, APOE, VEGFA, VEGFB, NOTCH1, NOTCH2, NOTCH3, NOTCH4, ACVRL1, AOC3, CD151, CXCL16, DLL4, EDN1, FABP4, FN1, GATA4, GDF2, HGF, ICAM1, IL10, KLF2, NOS3, PECAM1, SCARB1, SCARF1, STAB1, VCAM1, WNT2, MYC, COL1A1, CXCL10, TGFB1, COL1A2, ACKR3

Small molecules and drugs: TAG, cholesterol, cholesterol esters, BMS309403, LPS, NO, DAMPs, PAMPs

Outcomes and processes: hepatocyte proliferation, leukocyte adhesion, stellate cell activation, vascular tube maturation and integrity, keep LSEC and HSC in close contact, shear stress, LSEC capillarisation, response to hypoxia, chronic inflammation, adhesion and transmigration of CD16+ Mo, narrow diameter of sinusoids, high blood flow rate, recruitment of gut-homing lymphocytes, Treg transmigration, Teff responses, lateral intercellular crawling of CD4+ between LSEC, CD4+ recruitment and adhesion, clearance of apoptotic bodies, liver injury, recruitment of CXCR7+ BM SPCs, activation of virus-specific CD8+ T cells, HGF production, regulation of functional maintenance and regeneration of hepatocytes, Teff recruitment, Treg recruitment, vasoconstriction, endothelial dysfunction, lipid accumulation, LSEC response, recruitment of CXCR6+ Teff cells, retention of CXCR6+ NK and NKT cells, liver fibrosis, macrophage M1 recruitment, hyperglycaemia